Organism: Saccharomyces cerevisiae S288C
EC: 3.2.1.207
Location: Endoplasmic reticulum
General function: Involved in catalytic activity
Specific function: Catalytic subunit of glucosidase 2, which cleaves sequentially the 2 innermost alpha-1,3-linked glucose residues from the Glc(2)Man(9)GlcNAc(2) oligosaccharide precursor of immature glycoproteins

## Pathways
N-Glycan biosynthesis (PW002501); Starch and sucrose metabolism (PW002481); N-Glycan biosynthesis (ec00510); Starch and sucrose metabolism (ec00500)

## Reactions
Alpha-D-Glucose + D-Fructose <= Sucrose + water
Alpha-D-Glucose => Glycogen
Dextrin => Alpha-D-Glucose
Maltose => Alpha-D-Glucose

## Metabolites
Alpha-D-Glucose; Maltose; D-Fructose; Glycogen; water; Sucrose; Dextrin

## Gene Ontology
Function: catalytic activity; hydrolase activity; hydrolase activity, acting on glycosyl bonds; hydrolase activity, hydrolyzing O-glycosyl compounds
Process: metabolic process; primary metabolic process; carbohydrate metabolic process

## References
PMID 7813418, PMID 6216253, PMID 8910335, PMID 14562106, PMID 16373354

Protein: Glucosidase 2 subunit alpha (ROT2, YBR229C, UniProt P38138); also called Alpha-glucosidase II subunit alpha, Glucosidase II subunit alpha, Reversal of TOR2 lethality protein 2